Protein: LOXL3 (lysyl oxidase like 3)
Organism: Homo sapiens
Source: PhosphoSitePlus regulatory sites
Protein type: EC 1.4.3.-; Oxidoreductase; Secreted; Secreted, signal peptide
UniProt: P58215

Modified sites with a known effect (1):
- S704 phosphorylation: PNFEVAEsDFTNNAM | function: molecular association, regulation; enzymatic activity, induced | process: carcinogenesis, induced; signaling pathway regulation | protein binding: DHODH (induced) | note: prevents DHODH ubiquitination, regulates the AK2?LOXL3?DHODH pathway | PMID 37253718
